TRIM25 (Homo sapiens): relations recorded in PhosphoSitePlus

TRIM25 has its phosphorylation controlled by MAP3K13 [PMID 31186535]; SRC [PMID 15592455, 16464493, 16493040, 16946300, 17360941, 18180459 and 14 more].